Complex: TEAD1-YAP DNA-protein complex
Species: Mus musculus
Database: CORUM
Description: The authors demonstrated that TEAD-1, -2, -3, and -4 each bound YAP with essentially the same efficiency.
Functions: positive regulation of transcription, DNA-templated; DNA binding; nucleus
Purification: pull down
Reference: PMID 11358867

Subunits (2):
- Tead1 (TEA domain family member 1): Transcriptional enhancer factor TEF-1 
- Yap1 (yes-associated protein 1): Transcriptional coactivator YAP1
